EC 3.2.1.21: beta-glucosidase (BRENDA) (part 8 of 32)
Reaction: Hydrolysis of terminal, non-reducing beta-D-glucosyl residues with release of beta-D-glucose

Protein in Agrobacterium tumefaciens: studied in [Singh 1995]; gene cbg1 [Kim 2006]; H0HC94 [Goswami 2017]
Natural substrates and products in Agrobacterium tumefaciens: 4-O-beta-D-glucopyranosyl-D-glucose + H2O -> beta-D-glucose + D-glucose (cellobiose) [Singh 1995]; cellohexaose + 5 H2O -> 6 D-glucose (marked increase of relative activity for chimeric enzymes) [Singh 1995]; cellopentaose + 4 H2O -> 5 D-glucose (marked increase of relative activity for chimeric enzyme) [Singh 1995]; cellotetraose + 3 H2O -> 4 D-glucose (marked increase of relative activity for chimeric activity) [Singh 1995]; cellotriose + 2 H2O -> 3 D-glucose [Singh 1995]
Substrates and products in Agrobacterium tumefaciens: 4-methylumbelliferyl-beta-D-glucoside + H2O -> 4-methylumbelliferone + beta-D-glucose [Singh 1995]; 4-nitrophenyl beta-D-fucoside + H2O -> 4-nitrophenol + beta-D-fucose [Singh 1995]; 4-nitrophenyl beta-D-galactoside + H2O -> 4-nitrophenol + beta-D-galactose [Singh 1995]; 4-nitrophenyl beta-D-glucopyranoside + H2O -> 4-nitrophenol + D-glucopyranose [Singh 1995]; 4-nitrophenyl beta-D-xylopyranoside + H2O -> 4-nitrophenol + beta-D-xylose [Singh 1995, Kim 2006]; 4-nitrophenyl beta-D-fucopyranoside + H2O -> 4-nitrophenol + beta-D-fucose [Kim 2006]; 4-nitrophenyl beta-D-glucopyranoside + H2O -> 4-nitrophenol + beta-D-glucose [Kim 2006]; 4-nitrophenyl-alpha-L-arabinopyranoside + H2O -> 4-nitrophenol + alpha-L-arabinose [Kim 2006]; substrate specificity of wild-type and chimeric mutant enzymes, overview [Kim 2006]; 4-nitrophenyl beta-D-glucopyranoside + H2O -> nitrophenol + D-glucose [Goswami 2017]; cellobiose + H2O -> 2 D-glucose [Goswami 2017]
Inhibitors (-) in Agrobacterium tumefaciens: D-glucose [Goswami 2017]
Ki in Agrobacterium tumefaciens: 518 mM for D-glucose (mutant V176A, pH not specified in the publication, temperature not specified in the publication) [Goswami 2017]; 558 mM for D-glucose (mutant L178E, pH not specified in the publication, temperature not specified in the publication) [Goswami 2017]; 558 mM for D-glucose (mutant W127F, pH not specified in the publication, temperature not specified in the publication) [Goswami 2017]; 666 mM for D-glucose (mutant L178A, pH not specified in the publication, temperature not specified in the publication) [Goswami 2017]; 686 mM for D-glucose (wild-type, pH not specified in the publication, temperature not specified in the publication) [Goswami 2017]
KM in Agrobacterium tumefaciens: 0.005 mM for 4-nitrophenyl-beta-D-xyloside (no change for chimeric enzymes) [Singh 1995]; 0.032 mM for 4-nitrophenyl-beta-D-glucopyranoside (marked increase for chimeric enzyme) [Singh 1995]; 0.12 mM for 4-nitrophenyl-beta-D-fucoside [Singh 1995]; 13.1 mM for 4-nitrophenyl-beta-D-galactoside [Singh 1995]; 0.005 mM for 4-nitrophenyl-beta-D-xylopyranoside (pH 6.5, 30°C, wild-type enzyme) [Kim 2006]; 0.012 mM for 4-nitrophenyl-beta-D-glucopyranoside (pH 6.5, 30°C, wild-type enzyme) [Kim 2006]; 0.08 mM for 4-nitrophenyl-beta-D-fucopyranoside (pH 6.5, 30°C, wild-type enzyme) [Kim 2006]; 0.24 mM for 4-nitrophenyl-alpha-L-arabinopyranoside (pH 6.5, 30°C, wild-type enzyme) [Kim 2006]; 1.85 mM for cellobiose (mutant C174V, pH not specified in the publication, temperature not specified in the publication) [Goswami 2017]; 2.61 mM for 4-nitrophenyl beta-D-glucopyranoside (mutant C174V, pH not specified in the publication, temperature not specified in the publication) [Goswami 2017]; 2.7 mM for 4-nitrophenyl beta-D-glucopyranoside (mutant H229S, pH not specified in the publication, temperature not specified in the publication) [Goswami 2017]; 2.9 mM for cellobiose (wild-type, pH not specified in the publication, temperature not specified in the publication) [Goswami 2017]; 3.1 mM for 4-nitrophenyl beta-D-glucopyranoside (wild-type, pH not specified in the publication, temperature not specified in the publication) [Goswami 2017]; 5 mM for 4-nitrophenyl beta-D-glucopyranoside (mutant L178A, pH not specified in the publication, temperature not specified in the publication) [Goswami 2017]; 5.5 mM for cellobiose (mutant H229S, pH not specified in the publication, temperature not specified in the publication) [Goswami 2017]; 6.8 mM for 4-nitrophenyl beta-D-glucopyranoside (mutant V176A, pH not specified in the publication, temperature not specified in the publication) [Goswami 2017]; 7 mM for 4-nitrophenyl beta-D-glucopyranoside (wild-type, presence of 0.5 M glucose, pH not specified in the publication, temperature not specified in the publication) [Goswami 2017]; 8 mM for 4-nitrophenyl beta-D-glucopyranoside (mutant L178E, pH not specified in the publication, temperature not specified in the publication) [Goswami 2017]; 8.3 mM for cellobiose (mutant L178A, pH not specified in the publication, temperature not specified in the publication) [Goswami 2017]; 8.5 mM for 4-nitrophenyl beta-D-glucopyranoside (wild-type, presence of 1 M glucose, pH not specified in the publication, temperature not specified in the publication) [Goswami 2017]
KM in Agrobacterium tumefaciens: 10.1 mM for cellobiose (mutant W127F, pH not specified in the publication, temperature not specified in the publication) [Goswami 2017]; 10.14 mM for 4-nitrophenyl beta-D-glucopyranoside (wild-type, presence of 0.25 M glucose, pH not specified in the publication, temperature not specified in the publication) [Goswami 2017]; 12.5 mM for cellobiose (mutant L178E, pH not specified in the publication, temperature not specified in the publication) [Goswami 2017]; 13.3 mM for 4-nitrophenyl beta-D-glucopyranoside (wild-type, presence of 0.1 M glucose, pH not specified in the publication, temperature not specified in the publication) [Goswami 2017]; 19.6 mM for 4-nitrophenyl beta-D-glucopyranoside (mutant W127F, pH not specified in the publication, temperature not specified in the publication) [Goswami 2017]; 22.4 mM for cellobiose (mutant V176A, pH not specified in the publication, temperature not specified in the publication) [Goswami 2017]
kcat in Agrobacterium tumefaciens: 22.1 s-1 for 4-nitrophenyl-beta-D-fucopyranoside (pH 6.5, 30°C, wild-type enzyme) [Kim 2006]; 28.9 s-1 for 4-nitrophenyl-beta-D-xylopyranoside (pH 6.5, 30°C, wild-type enzyme) [Kim 2006]; 95.4 s-1 for 4-nitrophenyl-beta-D-glucopyranoside (pH 6.5, 30°C, wild-type enzyme) [Kim 2006]; 119 s-1 for 4-nitrophenyl-alpha-L-arabinopyranoside (pH 6.5, 30°C, wild-type enzyme) [Kim 2006]; 91 s-1 for cellobiose (mutant C174V, pH not specified in the publication, temperature not specified in the publication) [Goswami 2017]; 95 s-1 for 4-nitrophenyl beta-D-glucopyranoside (mutant C174V, pH not specified in the publication, temperature not specified in the publication) [Goswami 2017]; 107 s-1 for cellobiose (mutant W127F, pH not specified in the publication, temperature not specified in the publication) [Goswami 2017]; 118 s-1 for cellobiose (mutant H229S, pH not specified in the publication, temperature not specified in the publication) [Goswami 2017]; 131.5 s-1 for 4-nitrophenyl beta-D-glucopyranoside (wild-type, presence of 1 M glucose, pH not specified in the publication, temperature not specified in the publication) [Goswami 2017]; 163 s-1 for 4-nitrophenyl beta-D-glucopyranoside (wild-type, presence of 0.5 M glucose, pH not specified in the publication, temperature not specified in the publication) [Goswami 2017]; 193 s-1 for 4-nitrophenyl beta-D-glucopyranoside (mutant H229S, pH not specified in the publication, temperature not specified in the publication) [Goswami 2017]; 230 s-1 for 4-nitrophenyl beta-D-glucopyranoside (wild-type, presence of 0.25 M glucose, pH not specified in the publication, temperature not specified in the publication) [Goswami 2017]; 233 s-1 for cellobiose (wild-type, pH not specified in the publication, temperature not specified in the publication) [Goswami 2017]; 277 s-1 for 4-nitrophenyl beta-D-glucopyranoside (wild-type, pH not specified in the publication, temperature not specified in the publication) [Goswami 2017]; 282 s-1 for 4-nitrophenyl beta-D-glucopyranoside (mutant V176A, pH not specified in the publication, temperature not specified in the publication) [Goswami 2017]; 324 s-1 for cellobiose (mutant V176A, pH not specified in the publication, temperature not specified in the publication) [Goswami 2017]; 328 s-1 for cellobiose (mutant L178A, pH not specified in the publication, temperature not specified in the publication) [Goswami 2017]; 334.9 s-1 for 4-nitrophenyl beta-D-glucopyranoside (wild-type, presence of 0.1 M glucose, pH not specified in the publication, temperature not specified in the publication) [Goswami 2017]
kcat in Agrobacterium tumefaciens: 354 s-1 for cellobiose (mutant L178E, pH not specified in the publication, temperature not specified in the publication) [Goswami 2017]; 363 s-1 for 4-nitrophenyl beta-D-glucopyranoside (mutant L178E, pH not specified in the publication, temperature not specified in the publication) [Goswami 2017]; 390 s-1 for 4-nitrophenyl beta-D-glucopyranoside (mutant L178A, pH not specified in the publication, temperature not specified in the publication) [Goswami 2017]; 559 s-1 for 4-nitrophenyl beta-D-glucopyranoside (mutant W127F, pH not specified in the publication, temperature not specified in the publication) [Goswami 2017]
kcat/KM in Agrobacterium tumefaciens: 10.5 mM-1 s-1 for cellobiose (mutant W127F, pH not specified in the publication, temperature not specified in the publication) [Goswami 2017]; 14.5 mM-1 s-1 for cellobiose (mutant V176A, pH not specified in the publication, temperature not specified in the publication) [Goswami 2017]; 15.5 mM-1 s-1 for 4-nitrophenyl beta-D-glucopyranoside (wild-type, presence of 1 M glucose, pH not specified in the publication, temperature not specified in the publication) [Goswami 2017]; 21.4 mM-1 s-1 for cellobiose (mutant H229S, pH not specified in the publication, temperature not specified in the publication) [Goswami 2017]; 22.7 mM-1 s-1 for 4-nitrophenyl beta-D-glucopyranoside (wild-type, presence of 0.25 M glucose, pH not specified in the publication, temperature not specified in the publication) [Goswami 2017]; 23.3 mM-1 s-1 for 4-nitrophenyl beta-D-glucopyranoside (wild-type, presence of 0.5 M glucose, pH not specified in the publication, temperature not specified in the publication) [Goswami 2017]; 25.2 mM-1 s-1 for 4-nitrophenyl beta-D-glucopyranoside (wild-type, presence of 0.1 M glucose, pH not specified in the publication, temperature not specified in the publication) [Goswami 2017]; 28.3 mM-1 s-1 for cellobiose (mutant L178E, pH not specified in the publication, temperature not specified in the publication) [Goswami 2017]; 28.5 mM-1 s-1 for 4-nitrophenyl beta-D-glucopyranoside (mutant W127F, pH not specified in the publication, temperature not specified in the publication) [Goswami 2017]; 36.4 mM-1 s-1 for 4-nitrophenyl beta-D-glucopyranoside (mutant C174V, pH not specified in the publication, temperature not specified in the publication) [Goswami 2017]; 39.7 mM-1 s-1 for cellobiose (mutant L178A, pH not specified in the publication, temperature not specified in the publication) [Goswami 2017]; 41.6 mM-1 s-1 for 4-nitrophenyl beta-D-glucopyranoside (mutant V176A, pH not specified in the publication, temperature not specified in the publication) [Goswami 2017]; 45.4 mM-1 s-1 for 4-nitrophenyl beta-D-glucopyranoside (mutant L178E, pH not specified in the publication, temperature not specified in the publication) [Goswami 2017]; 49.4 mM-1 s-1 for cellobiose (mutant C174V, pH not specified in the publication, temperature not specified in the publication) [Goswami 2017]; 70.4 mM-1 s-1 for 4-nitrophenyl beta-D-glucopyranoside (mutant H229S, pH not specified in the publication, temperature not specified in the publication) [Goswami 2017]
kcat/KM in Agrobacterium tumefaciens: 78.2 mM-1 s-1 for 4-nitrophenyl beta-D-glucopyranoside (mutant L178A, pH not specified in the publication, temperature not specified in the publication) [Goswami 2017]; 79.3 mM-1 s-1 for cellobiose (wild-type, pH not specified in the publication, temperature not specified in the publication) [Goswami 2017]; 89.9 mM-1 s-1 for 4-nitrophenyl beta-D-glucopyranoside (wild-type, pH not specified in the publication, temperature not specified in the publication) [Goswami 2017]
Specific activity in Agrobacterium tumefaciens: substrate specificity of wild-type and chimeric mutant enzymes, overview [Kim 2006]; 204 µmol/min/mg (wild-type, substrate cellobiose, pH not specified in the publication, temperature not specified in the publication) [Goswami 2017]; 248 µmol/min/mg (wild-type, substrate 4-nitrophenyl beta-D-glucopyranoside, pH not specified in the publication, temperature not specified in the publication) [Goswami 2017]
Source tissue in Agrobacterium tumefaciens: cell culture [Singh 1995]; genomic library [Singh 1995]; construction of 3 chimeric enzymes derived from substituting segments from the C-terminus of Cellvibrio gilvus and Agrobacterium tumefaciens beta-glucosidase genes [Singh 1995]
Variants in Agrobacterium tumefaciens: construction of chimeric enzymes between Thermotoga maritima and Agrobacterium tumefaciens beta-glucosidases, three chimeric genes are constructed by shuffling at three selected regions, only two chimeric enzymes are active and show altered properties, e.g. decreased thermal stability, pH optima, and kinetics, overview [Kim 2006]; C174V (contrary to uncompetitive inhibition of wild-type by glucose, mutant is competitively inhibited) [Goswami 2017]; H229S (contrary to uncompetitive inhibition of wild-type by glucose, mutant is competitively inhibited) [Goswami 2017]; L178E (mutant shows enhanced thermostability) [Goswami 2017]; L178E (specific activity is1.8 times increased on substrate cellobiose) [Goswami 2017]; V176A (slight increase in specific activity) [Goswami 2017]; W127F (mutant shows enhanced thermostability) [Goswami 2017]
pH optimum in Agrobacterium tumefaciens: 6.6-7 (for chimeric enzymes) [Singh 1995]; 7.2-7.4 [Singh 1995]; 6.5-8 [Kim 2006]; 6.5 (mutant W127F) [Goswami 2017]; 7 (mutants C174V, V176A, L178A, L178E, H229S) [Goswami 2017]; 7.2 (wild-type) [Goswami 2017]
Temperature optimum in Agrobacterium tumefaciens: 45-50 °C (for chimeric enzymes) [Singh 1995]; 60 °C [Singh 1995]; 65 °C [Kim 2006]; 46 °C (mutant C174W) [Goswami 2017]; 52 °C (wild-type, mutants V176A, L178A, H229S) [Goswami 2017]; 53 °C (mutant L178E) [Goswami 2017]; 55 °C (mutant W127F) [Goswami 2017]
pH stability in Agrobacterium tumefaciens: 4-9 (chimeric enzymes, stable within) [Singh 1995]; 5-10 (stable within) [Singh 1995]
Crystal structure in Agrobacterium tumefaciens: molecular modeling of structure [Goswami 2017]
Cloning in Agrobacterium tumefaciens: expression in Escherichia coli [Singh 1995, Goswami 2017]; gene cbg1, DNA and amino acid sequence determination and anaylsis, expression of N-terminally His-tagged wild-type and chimeric mutant enzymes in Escherichia coli [Kim 2006]
Purification in Agrobacterium tumefaciens: partial [Singh 1995]; recombinant N-terminally His-tagged wild-type and chimeric mutant enzymes from Escherichia coli by nickel affinity chromatography [Kim 2006]
Names used in Agrobacterium tumefaciens: the enzyme belongs to the glycosyl hydrolase family 3 [Kim 2006]; AT5A_15831 [Goswami 2017]

Protein in Thermotoga neapolitana: gene bglA [Park 2005]; DSM strain 4359 [Turner 2007]; bgl3B (Q0GC07) [Pozzo 2010]; gghA (B9K7M5) (cf. EC 3.2.1.74) [Kulkarni 2017]
Natural substrates and products in Thermotoga neapolitana: cellobiose + H2O -> 2 D-glucose [Park 2005]; lactose + H2O -> D-glucose + D-galactose [Park 2005]; the enzyme plays a role in the carbohydrate metabolism of many organisms by acting on the beta-glycosidic linkages of cellooligosaccharides containing beta-D-1,4-glycosidic bonds, glycosyl hydrolase family 3 enzymes are retaining enzymes that utilize a double-displacement mechanism with retention of configuration at the anomeric carbon of the sugar ring and often display transglycosylation abilities [Turner 2007]
Substrates and products in Thermotoga neapolitana: 4-nitrophenyl beta-D-glucopyranoside + H2O -> 4-nitrophenol + beta-D-glucose [Park 2005, Kulkarni 2017]; cellobiose + H2O -> 2 D-glucose (recombinant enzyme) [Park 2005]; gentiobiose + H2O -> D-glucose (recombinant enzyme) [Park 2005]; lactose + H2O -> D-glucose + D-galactose (recombinant enzyme) [Park 2005]; laminaribiose + H2O -> D-glucose (recombinant enzyme) [Park 2005]; the enzyme also shows glycosyl tranferase activity with arbutin and cellobiose as acceptor and donor, respectively, resulting in three distinct transfer products, where glucose is transferred from cellobiose to C3, C4, and C5 of arbutin, product analysis by mass spectrometry [Park 2005]; sophorose + H2O -> 2 D-glucose (recombinant enzyme) [Park 2005]; 4-nitrophenyl beta-D-glucopyranoside + H2O -> 4-nitrophenol + D-glucopyranose [Pozzo 2010]; daidzein-7-O-beta-D-glucopyranoside + H2O -> daidzein + D-glucose [Kulkarni 2017]; quercetin 3,4'-O-di-beta-D-glucopyranoside + 2 H2O -> quercetin + 2 D-glucose [Kulkarni 2017]; quercetin 3-O-beta-D-glucopyranoside + H2O -> quercetin + D-glucose [Kulkarni 2017]
Metals and ions in Thermotoga neapolitana: the enzyme is not affected by metal ions [Park 2005]
Activators (+) in Thermotoga neapolitana: 2-mercaptoethanol [Park 2005]; DTT [Park 2005]
KM in Thermotoga neapolitana: kinetic study [Park 2005]; 0.042 mM for 4-nitrophenyl beta-D-glucopyranoside (mutant D58A, pH 5.6, 90°C, 0.1 M NaN3) [Pozzo 2010]; 0.047 mM for 4-nitrophenyl beta-D-glucopyranoside (mutant E458G, pH 5.6, 90°C, 0.1 M NaN3) [Pozzo 2010]; 0.06 mM for 4-nitrophenyl beta-D-glucopyranoside (mutant D242G, pH 5.6, 90°C, 0.1 M NaN3) [Pozzo 2010]; 0.06 mM for 4-nitrophenyl beta-D-glucopyranoside (mutant E458G, pH 5.6, 90°C) [Pozzo 2010]; 0.06 mM for 4-nitrophenyl beta-D-glucopyranoside (wild-type, pH 5.6, 90°C) [Pozzo 2010]; 0.08 mM for 4-nitrophenyl beta-D-glucopyranoside (mutant D58A, pH 5.6, 90°C) [Pozzo 2010]; 0.09 mM for 4-nitrophenyl beta-D-glucopyranoside (mutant W243F, pH 5.6, 90°C) [Pozzo 2010]; 0.17 mM for 4-nitrophenyl beta-D-glucopyranoside (wild-type, pH 5.6, 90°C, 0.1 M NaN3) [Pozzo 2010]; 0.09 mM for quercetin 3-O-beta-D-glucopyranoside (mutant N220S, pH 5.6, 80°C) [Kulkarni 2017]; 0.09 mM for quercetin 3-O-beta-D-glucopyranoside (mutant N221S, pH 5.6, 80°C) [Kulkarni 2017]; 0.13 mM for quercetin 3-O-beta-D-glucopyranoside (wild-type, pH 5.6, 80°C) [Kulkarni 2017]; 0.15 mM for quercetin 3-O-beta-D-glucopyranoside (mutant F224I, pH 5.6, 80°C) [Kulkarni 2017]; 0.17 mM for 4-nitrophenyl beta-D-glucopyranoside (mutant F310L, pH 5.6, 80°C) [Kulkarni 2017]; 0.19 mM for 4-nitrophenyl beta-D-glucopyranoside (mutant F310E, pH 5.6, 80°C) [Kulkarni 2017]; 0.22 mM for 4-nitrophenyl beta-D-glucopyranoside (mutant W322A, pH 5.6, 80°C) [Kulkarni 2017]; 0.24 mM for 4-nitrophenyl beta-D-glucopyranoside (mutant N221F, pH 5.6, 80°C) [Kulkarni 2017]; 0.24 mM for 4-nitrophenyl beta-D-glucopyranoside (wild-type, pH 5.6, 80°C) [Kulkarni 2017]; 0.3 mM for 4-nitrophenyl beta-D-glucopyranoside (mutant N220F, pH 5.6, 80°C) [Kulkarni 2017]; 0.31 mM for 4-nitrophenyl beta-D-glucopyranoside (mutant N220S, pH 5.6, 80°C) [Kulkarni 2017]; 0.43 mM for 4-nitrophenyl beta-D-glucopyranoside (mutant N221S, pH 5.6, 80°C) [Kulkarni 2017]; 0.64 mM for 4-nitrophenyl beta-D-glucopyranoside (mutant F224I, pH 5.6, 80°C) [Kulkarni 2017]
kcat in Thermotoga neapolitana: 3.6 s-1 for 4-nitrophenyl beta-D-glucopyranoside (mutant E458G, pH 5.6, 90°C) [Pozzo 2010]; 7.1 s-1 for 4-nitrophenyl beta-D-glucopyranoside (mutant D58A, pH 5.6, 90°C) [Pozzo 2010]; 7.4 s-1 for 4-nitrophenyl beta-D-glucopyranoside (mutant D58A, pH 5.6, 90°C, 0.1 M NaN3) [Pozzo 2010]; 13 s-1 for 4-nitrophenyl beta-D-glucopyranoside (mutant E458G, pH 5.6, 90°C, 0.1 M NaN3) [Pozzo 2010]; 25.3 s-1 for 4-nitrophenyl beta-D-glucopyranoside (mutant D242G, pH 5.6, 90°C, 0.1 M NaN3) [Pozzo 2010]; 78 s-1 for 4-nitrophenyl beta-D-glucopyranoside (wild-type, pH 5.6, 90°C, 0.1 M NaN3) [Pozzo 2010]; 89.6 s-1 for 4-nitrophenyl beta-D-glucopyranoside (mutant W243F, pH 5.6, 90°C) [Pozzo 2010]; 129 s-1 for 4-nitrophenyl beta-D-glucopyranoside (wild-type, pH 5.6, 90°C) [Pozzo 2010]; 13.6 s-1 for quercetin 3-O-beta-D-glucopyranoside (wild-type, pH 5.6, 80°C) [Kulkarni 2017]; 14.4 s-1 for quercetin 3-O-beta-D-glucopyranoside (mutant F224I, pH 5.6, 80°C) [Kulkarni 2017]; 22 s-1 for 4-nitrophenyl beta-D-glucopyranoside (mutant N221F, pH 5.6, 80°C) [Kulkarni 2017]; 39.8 s-1 for quercetin 3-O-beta-D-glucopyranoside (mutant N220S, pH 5.6, 80°C) [Kulkarni 2017]; 40.8 s-1 for quercetin 3-O-beta-D-glucopyranoside (mutant N221S, pH 5.6, 80°C) [Kulkarni 2017]; 61 s-1 for 4-nitrophenyl beta-D-glucopyranoside (mutant W322A, pH 5.6, 80°C) [Kulkarni 2017]; 371 s-1 for 4-nitrophenyl beta-D-glucopyranoside (mutant F310L, pH 5.6, 80°C) [Kulkarni 2017]; 485 s-1 for 4-nitrophenyl beta-D-glucopyranoside (wild-type, pH 5.6, 80°C) [Kulkarni 2017]; 508 s-1 for 4-nitrophenyl beta-D-glucopyranoside (mutant F310E, pH 5.6, 80°C) [Kulkarni 2017]; 757 s-1 for 4-nitrophenyl beta-D-glucopyranoside (mutant N220S, pH 5.6, 80°C) [Kulkarni 2017]; 803 s-1 for 4-nitrophenyl beta-D-glucopyranoside (mutant F224I, pH 5.6, 80°C) [Kulkarni 2017]; 849 s-1 for 4-nitrophenyl beta-D-glucopyranoside (mutant N220F, pH 5.6, 80°C) [Kulkarni 2017]; 1170 s-1 for 4-nitrophenyl beta-D-glucopyranoside (mutant N221S, pH 5.6, 80°C) [Kulkarni 2017]
kcat/KM in Thermotoga neapolitana: 61.6 mM-1 s-1 for 4-nitrophenyl beta-D-glucopyranoside (mutant E458G, pH 5.6, 90°C) [Pozzo 2010]; 88 mM-1 s-1 for 4-nitrophenyl beta-D-glucopyranoside (mutant D58A, pH 5.6, 90°C) [Pozzo 2010]; 173 mM-1 s-1 for 4-nitrophenyl beta-D-glucopyranoside (mutant D58A, pH 5.6, 90°C, 0.1 M NaN3) [Pozzo 2010]; 273 mM-1 s-1 for 4-nitrophenyl beta-D-glucopyranoside (mutant E458G, pH 5.6, 90°C, 0.1 M NaN3) [Pozzo 2010]; 435 mM-1 s-1 for 4-nitrophenyl beta-D-glucopyranoside (mutant D242G, pH 5.6, 90°C, 0.1 M NaN3) [Pozzo 2010]; 446 mM-1 s-1 for 4-nitrophenyl beta-D-glucopyranoside (wild-type, pH 5.6, 90°C, 0.1 M NaN3) [Pozzo 2010]; 996 mM-1 s-1 for 4-nitrophenyl beta-D-glucopyranoside (mutant W243F, pH 5.6, 90°C) [Pozzo 2010]; 2002 mM-1 s-1 for 4-nitrophenyl beta-D-glucopyranoside (wild-type, pH 5.6, 90°C) [Pozzo 2010]; 93 mM-1 s-1 for 4-nitrophenyl beta-D-glucopyranoside (mutant N221F, pH 5.6, 80°C) [Kulkarni 2017]; 95 mM-1 s-1 for quercetin 3-O-beta-D-glucopyranoside (mutant F224I, pH 5.6, 80°C) [Kulkarni 2017]; 101 mM-1 s-1 for quercetin 3-O-beta-D-glucopyranoside (wild-type, pH 5.6, 80°C) [Kulkarni 2017]; 282 mM-1 s-1 for 4-nitrophenyl beta-D-glucopyranoside (mutant W322A, pH 5.6, 80°C) [Kulkarni 2017]; 428 mM-1 s-1 for quercetin 3-O-beta-D-glucopyranoside (mutant N220S, pH 5.6, 80°C) [Kulkarni 2017]; 446 mM-1 s-1 for quercetin 3-O-beta-D-glucopyranoside (mutant N221S, pH 5.6, 80°C) [Kulkarni 2017]; 1247 mM-1 s-1 for 4-nitrophenyl beta-D-glucopyranoside (mutant F224I, pH 5.6, 80°C) [Kulkarni 2017]; 2000 mM-1 s-1 for 4-nitrophenyl beta-D-glucopyranoside (wild-type, pH 5.6, 80°C) [Kulkarni 2017]; 2144 mM-1 s-1 for 4-nitrophenyl beta-D-glucopyranoside (mutant F310L, pH 5.6, 80°C) [Kulkarni 2017]; 2433 mM-1 s-1 for 4-nitrophenyl beta-D-glucopyranoside (mutant N220S, pH 5.6, 80°C) [Kulkarni 2017]; 2714 mM-1 s-1 for 4-nitrophenyl beta-D-glucopyranoside (mutant F310E, pH 5.6, 80°C) [Kulkarni 2017]; 2724 mM-1 s-1 for 4-nitrophenyl beta-D-glucopyranoside (mutant N221S, pH 5.6, 80°C) [Kulkarni 2017]; 2857 mM-1 s-1 for 4-nitrophenyl beta-D-glucopyranoside (mutant N220F, pH 5.6, 80°C) [Kulkarni 2017]
Variants in Thermotoga neapolitana: D242G (mutant loses 96% of wild-type activity, activity is partially restored after addition of NaN3) [Pozzo 2010]; D58A (dramatic decrease in kcat compared to wild-type, activity is highly recovered after addition of NaN3) [Pozzo 2010]; E458G (dramatic decrease in kcat compared to wild-type, activity is partially restored after addition of NaN3) [Pozzo 2010]; W243F (Km (4-nitrophenyl beta-D-glucopyranoside) close to wild-type, kcat decreased to 34% compared to wild-type) [Pozzo 2010]; E349G (crystallization data) [Kulkarni 2017]; F224I (mutation the aglycone binding region, flavonoid glucoside hydrolysis is not affected) [Kulkarni 2017]; F310E (mutation the aglycone binding region, flavonoid glucoside hydrolysis is not affected) [Kulkarni 2017]; F310L (mutation the aglycone binding region, flavonoid glucoside hydrolysis is not affected) [Kulkarni 2017]; N220F (mutation the aglycone binding region) [Kulkarni 2017]; N220S (mutation the aglycone binding region, increases the catalytic efficiency on both quercetin 3-glucoside and 4-nitrophenyl-beta-D-glucoside) [Kulkarni 2017]; N221F (mutation the aglycone binding region) [Kulkarni 2017]; N221S (mutation the aglycone binding region, increases the catalytic efficiency on both quercetin 3-glucoside and 4-nitrophenyl-beta-D-glucoside) [Kulkarni 2017]; W322A (mutation the aglycone binding region, residue is important for substrate accomodation. Mutation W322A results in a large reduction of hydrolytic activity on 3-glucosylated flavonoids) [Kulkarni 2017]
Molecular weight in Thermotoga neapolitana: 56200 Da (mass spectrometry) [Park 2005]
pH optimum in Thermotoga neapolitana: 5.6 (assay at, highest activity) [Pozzo 2010]; 5.6 (assay at) [Kulkarni 2017]
Temperature optimum in Thermotoga neapolitana: 80 °C (assay at) [Kulkarni 2017]
Thermal stability in Thermotoga neapolitana: 100 °C (half-life is 3.6 h, recombinant enzyme) [Park 2005]; 105 °C (half-life is 12 min, recombinant enzyme) [Park 2005]; 100.3 °C (mutant W322A, melting temperature) [Kulkarni 2017]; 100.8 °C (mutant N221S, melting temperature) [Kulkarni 2017]; 101.1 °C (mutant F224I, melting temperature) [Kulkarni 2017]; 101.4 °C (mutant F310L, melting temperature) [Kulkarni 2017]; 101.6 °C (mutant N220S, melting temperature) [Kulkarni 2017]; 101.9 °C (wild-type, melting temperature) [Kulkarni 2017]
Crystal structure in Thermotoga neapolitana: purified recombinant wild-type and selenomethionine-substituted enzymes, hanging drop vapour diffusion method, 3-5 mg/ml protein in 20 mM MES buffer, pH 6.2, crystallization in microplates at 20°C within 4 days, precipitant is 90 mM bis-Tris propane buffer, pH 7.4, with 16-20% PEG 3350, 0.1-0.2 M NaI for the wild-type enzyme, and 20-24% PEG 3350, 0.1-0.25 M NaI for the selenomethionine-labeled enzyme, mixture of 0.001 ml of protein and reservoir solution, X-ray diffraction structure determination and analysis at 2.4 A resolution, MAD method, model building [Turner 2007]; at a resolution of 2.05A. It is composed of an (alpha/beta)8 domain similar to a triose phosphate isomerase barrel, a five-stranded alpha/beta sandwich domain (both of which are important for active-site organization), and a C-terminal fibronectin type III [Pozzo 2010]; mutant E349G, to 1.9 A resolution, and docking studies of flavonoid substrates [Kulkarni 2017]
Cloning in Thermotoga neapolitana: gene bglA, expression of the His-tagged enzyme in Escherichia coli [Park 2005]; expression of His-tagged wild-type Bgl3B in Escherichia coli strain Tuner (DE3), and of His-tagged selenomethionine-labeled enzyme in Escherichia coli strain B834 (DE3) [Turner 2007]; expressed in Escherichia coli as a His-tagged fusion protein [Pozzo 2010]
Purification in Thermotoga neapolitana: recombinant His-tagged enzyme from Escherichia coli by heat treatment at 75°C, and nickel affinity chromatography [Park 2005]; recombinant His-tagged wild-type and selenomethionine-labeld enzymes from Escherichia coli by immobilized metal-ion affinity chromatography column [Turner 2007]
Names used in Thermotoga neapolitana: BglA [Park 2005]; beta-glucosidase B [Turner 2007]; Bgl3B [Turner 2007, Pozzo 2010]; the enzyme belongs to the glycosyl hydrolase family 3 [Turner 2007]; beta-glucosidase [Pozzo 2010]

Protein in Thermothelomyces thermophilus: studied in [Gaikwad 1994, de Cassia Pereira 2015, Bhat 1993, Bonfa 2018]; MYCTH_66804 (G2QDN2) [Karnaouri 2013]
Substrates and products in Thermothelomyces thermophilus: cellobiose + H2O -> 2 D-glucose [Gaikwad 1994, Bhat 1993, Karnaouri 2013]; 4-nitrophenyl beta-D-glucose + H2O -> 4-nitrophenyl + D-glucose [Bhat 1993]; cellohexaose + 5 H2O -> 6 D-glucose [Bhat 1993]; cellopentaose + 4 H2O -> 5 D-glucose [Bhat 1993]; cellotetraose + 3 H2O -> 4 D-glucose [Bhat 1993]; cellotriose + 2 H2O -> 3 D-glucose [Bhat 1993]; esculin + H2O -> esculetin + beta-D-glucose [Bhat 1993]; gentiobiose + H2O -> 2 D-glucose [Bhat 1993]; laminaribiose + H2O -> 2 D-glucose [Bhat 1993]; above 1 mM substrate concentration, enzyme catalyses a parallel transglycosylation reaction. No substrate: beta-1,4-glucan [Bhat 1993]; salicin + H2O -> D-glucose + salicyl alcohol [Bhat 1993]; 4-nitrophenyl beta-D-glucopyranoside + H2O -> 4-nitrophenol + D-glucose [Karnaouri 2013]; laminarin + H2O -> laminarioligosaccharides + D-glucose [Karnaouri 2013]; lichenan + H2O -> ? [Karnaouri 2013]; enzyme hydrolyzes low molecular weight substrates and polysaccharides containing beta-glucosidic residues, and efficiently synthesizes methyl-D-glucoside in the presence of methanol due to its transglycosylation activity. It shows no detectable activity towards 4-nitrophenyl beta-D-galactopyranoside, 4-nitrophenyl alpha-D-glucopyranoside, carboxymethyl cellulose, wheat and birchwood xylans and avicel [Karnaouri 2013]; 4-nitrophenyl beta-D-glucopyranoside + H2O -> 4-nitrophenol + beta-D-glucopyranose [Bonfa 2018]; cellobiose + H2O -> 2 beta-D-glucose [Bonfa 2018]
Metals and ions in Thermothelomyces thermophilus: Cu2+ (10 mM, 208% of initial activity) [Karnaouri 2013]; Mn2+ (10 mM, 167% of initial activity) [Karnaouri 2013]; Zn2+ (10 mM, 149% of initial activity) [Karnaouri 2013]; Li+ (102.6-128.4% activity at 2.5 mM) [Bonfa 2018]
Activators (+) in Thermothelomyces thermophilus: 4-hydroxybenzoic acid (109.7% activity at 2.5 mM with cellobioside as substrate) [Bonfa 2018]; p-coumaric acid (118% activity at 2.5 mM with cellobioside as substrate) [Bonfa 2018]; syringic acid (111.4% activity at 2.5 mM with cellobioside as substrate) [Bonfa 2018]; vanillic acid (125.1% activity at 2.5 mM with cellobioside as substrate) [Bonfa 2018]; Vanillin (118% activity at 2.5 mM with cellobioside as substrate) [Bonfa 2018]
Inhibitors (-) in Thermothelomyces thermophilus: D-fucose (10 mM, 68% inhibition, competitive) [Bhat 1993]; D-gluconolactone (10 mM, 80% inhibition, competitive) [Bhat 1993]; D-glucose (10 mM, 80% inhibition, competitive) [Bhat 1993]; maltose (10 mM, 65% inhibition, competitive) [Bhat 1993]; Nojirimycin (10 mM, 80% inhibition, competitive) [Bhat 1993]; Co2+ (10 mM, 85% residual activity) [Karnaouri 2013]; EDTA (10 mM, 90% residual activity) [Karnaouri 2013]; SDS (10 mM, 91% residual activity) [Karnaouri 2013]; Urea (10 mM, 95% residual activity) [Karnaouri 2013]; 4-hydroxybenzoic acid (97.5% residual activity at 2.5 mM with 4-nitrophenyl beta-D-glucopyranoside as substrate) [Bonfa 2018]; acetone (68.3% and 62% residual activity at 2.5 mM with 4-nitrophenyl beta-D-glucopyranoside and cellobioside as substrate, respectively) [Bonfa 2018]; Al3+ (83.5% and 43.7% residual activity at 2.5 mM with 4-nitrophenyl beta-D-glucopyranoside and cellobioside as substrate, respectively) [Bonfa 2018]; Ba2+ (76.7% residual activity at 2.5 mM with cellobiose as substrate) [Bonfa 2018]; Cu2+ (complete inhibition at 2.5 mM) [Bonfa 2018]; D-glucose (competitive inhibition) [Bonfa 2018]; dithiothreitol (82.5% residual activity and complete inhibition at 2.5 mM with 4-nitrophenyl beta-D-glucopyranoside and cellobioside as substrate, respectively) [Bonfa 2018]; DMSO (92.9% and 57% residual activity at 2.5 mM with 4-nitrophenyl beta-D-glucopyranoside and cellobioside as substrate, respectively) [Bonfa 2018]; ethanol (70.6% and 55.6% residual activity at 2.5 mM with 4-nitrophenyl beta-D-glucopyranoside and cellobioside as substrate, respectively) [Bonfa 2018]; Fe2+ (complete inhibition at 2.5 mM) [Bonfa 2018]; ferulic acid (97.4% and 99.1% residual activity at 0.5 mM with 4-nitrophenyl beta-D-glucopyranoside and cellobioside as substrate, respectively) [Bonfa 2018]; gallic acid (91.1% and 75.3% residual activity at 2.5 mM with 4-nitrophenyl beta-D-glucopyranoside and cellobioside as substrate, respectively) [Bonfa 2018]; Isopropanol (66.5-70.1% residual activity at 2.5 mM with 4-nitrophenyl beta-D-glucopyranoside and cellobioside as substrate, respectively) [Bonfa 2018]; K+ (76.2% and 81.9% residual activity at 2.5 mM with 4-nitrophenyl beta-D-glucopyranoside and cellobioside as substrate, respectively) [Bonfa 2018]; Mg2+ (62.7% residual activity at 2.5 mM with cellobiose as substrate) [Bonfa 2018]; Mn2+ (49.6% and 67.1% residual activity at 2.5 mM with 4-nitrophenyl beta-D-glucopyranoside and cellobioside as substrate, respectively) [Bonfa 2018]
Inhibitors (-) in Thermothelomyces thermophilus: Na+ (70.6% and 57.1% residual activity at 2.5 mM with 4-nitrophenyl beta-D-glucopyranoside and cellobioside as substrate, respectively) [Bonfa 2018]; p-coumaric acid (70.5% residual activity at 2.5 mM with 4-nitrophenyl beta-D-glucopyranoside as substrate) [Bonfa 2018]; PEG 8000 (67.6% and 58.5% residual activity at 2.5 mM with 4-nitrophenyl beta-D-glucopyranoside and cellobioside as substrate, respectively) [Bonfa 2018]; polyvinyl alcohol (71.2% and 56.8% residual activity at 2.5 mM with 4-nitrophenyl beta-D-glucopyranoside and cellobioside as substrate, respectively) [Bonfa 2018]; SDS (82.4% and 60.6% residual activity at 2.5 mM with 4-nitrophenyl beta-D-glucopyranoside and cellobioside as substrate, respectively) [Bonfa 2018]; syringaldehyde (92.8% and 96.4% residual activity at 0.25 mM with 4-nitrophenyl beta-D-glucopyranoside and cellobioside as substrate, respectively) [Bonfa 2018]; syringic acid (95.2% residual activity at 2.5 mM with 4-nitrophenyl beta-D-glucopyranoside as substrate) [Bonfa 2018]; Tannic acid (complete inhibition at 0.0625 mM with 4-nitrophenyl beta-D-glucopyranoside as substrate) [Bonfa 2018]; Triton X-100 (57.5% and 45% residual activity at 2.5 mM with 4-nitrophenyl beta-D-glucopyranoside and cellobioside as substrate, respectively) [Bonfa 2018]; vanillic acid (87.6% residual activity at 2.5 mM with 4-nitrophenyl beta-D-glucopyranoside as substrate) [Bonfa 2018]; Vanillin (94% residual activity at 2.5 mM with 4-nitrophenyl beta-D-glucopyranoside as substrate) [Bonfa 2018]; Zn2+ (63% residual activity and complete inhibition at 2.5 mM with 4-nitrophenyl beta-D-glucopyranoside and cellobioside as substrate, respectively) [Bonfa 2018]

References:
[Singh 1995] Singh, A.; Hayashi, K. Construction of chimeric beta-glucosidases with improved enzymatic properties (1995), J. Biol. Chem., 270, 21928-21933.
[Park 2005] Park, T.H.; Choi, K.W.; Park, C.S.; Lee, S.B.; Kang, H.Y.; Shon, K.J.; Park, J.S.; Cha, J. Substrate specificity and transglycosylation catalyzed by a thermostable beta-glucosidase from marine hyperthermophile Thermotoga neapolitana (2005), Appl. Microbiol. Biotechnol., 69, 411-422.
[Turner 2007] Turner, P.; Pramhed, A.; Kanders, E.; Hedstroem, M.; Karlsson, E.N.; Logan, D.T. Expression, purification, crystallization and preliminary X-ray diffraction analysis of Thermotoga neapolitana beta-glucosidase B (2007), Acta Crystallogr. Sect. F, 63, 802-806.
[Kim 2006] Kim, B.; Singh, S.P.; Hayashi, K. Characteristics of chimeric enzymes constructed between Thermotoga maritima and Agrobacterium tumefaciens beta-glucosidases: role of C-terminal domain in catalytic activity (2006), Enzyme Microb. Technol., 38, 952-959.
[Pozzo 2010] Pozzo, T.; Pasten, J.L.; Karlsson, E.N.; Logan, D.T. Structural and functional analyses of beta-glucosidase 3B from Thermotoga neapolitana: a thermostable three-domain representative of glycoside hydrolase 3 (2010), J. Mol. Biol., 397, 724-739.
[Gaikwad 1994] Gaikwad, J.; Maheshwari, R. Localization and release of beta-glucosidase in the thermophilic and cellulolytic fungus, Sporotrichum thermophile (1994), Exp. Mycol., 18, 300-310 .
[de Cassia Pereira 2015] de Cassia Pereira, J.; Paganini Marques, N.; Rodrigues, A.; Brito de Oliveira, T.; Boscolo, M.; da Silva, R.; Gomes, E.; Bocchini Martins, D.A. Thermophilic fungi as new sources for production of cellulases and xylanases with potential use in sugarcane bagasse saccharification (2015), J. Appl. Microbiol., 118, 928-939 .
[Bhat 1993] Bhat, K.; Gaikwad, J.; Maheshwari, R. Purification and characterization of an extracellular beta-glucosidase from the thermophilic fungus Sporotrichum thermophile and its influence on cellulase activity (1993), J. Gen. Microbiol., 139, 2825-2832 .
[Karnaouri 2013] Karnaouri, A.; Topakas, E.; Paschos, T.; Taouki, I.; Christakopoulos, P. Cloning, expression and characterization of an ethanol tolerant GH3 beta-glucosidase from Myceliophthora thermophila (2013), PeerJ, 1, e46 .
[Goswami 2017] Goswami, S.; Das, S.; Datta, S. Understanding the role of residues around the active site tunnel towards generating a glucose-tolerant beta-glucosidase from Agrobacterium tumefaciens 5A (2017), Protein Eng. Des. Sel., 30, 523-530 .
[Kulkarni 2017] Kulkarni, T.; Khan, S.; Villagomez, R.; Mahmood, T.; Lindahl, S.; Logan, D.; Linares-Pasten, J.; Nordberg Karlsson, E. Crystal structure of beta-glucosidase 1A from Thermotoga neapolitana and comparison of active site mutants for hydrolysis of flavonoid glucosides (2017), Proteins, 85, 872-884 .
[Bonfa 2018] Bonfa, E.; de Souza Moretti, M.; Gomes, E.; Bonilla-Rodriguez, G. Biochemical characterization of an isolated 50kDa beta-glucosidase from the thermophilic fungus Myceliophthora thermophila M.7.7 (2018), Biocatal. Agricult. Biotechnol., 13, 311-318 .